EC 3.2.1.1: alpha-amylase (BRENDA) (part 37 of 48)

Temperature optimum (continued):
- 70-75 °C (without Ca2+); Tepidimonas fonticaldi [Allala 2019]
- 70-80 °C; Geobacillus stearothermophilus [Prakash 2010]
- 70-90 °C (at pH 7.0); Bacillus licheniformis [Morgan 1981]
- 71 °C; Chloroflexus aurantiacus [Prakash 2010]
- 72 °C; Thermobifida fusca [Cipolla 2012]
- 75 °C; Alicyclobacillus acidocaldarius, Geobacillus stearothermophilus, Thermotoga neapolitana [Kindle 1983, Schwermann 1994, Suvd 2001, Prakash 2010, Park 2010]
- 75 °C (assay at); Lepidium sativum [Kato-Noguchi 2010]
- 75 °C (strain Agnano 101); Alicyclobacillus acidocaldarius [Ingle 1978]
- 75 °C (wild-type enzyme); uncultured bacterium [Yang 2016]
- 75-80 °C; Bacillus licheniformis, Bacillus sp. WN 11 [Khajeh 2001, Homaei 2016]
- 75-85 °C; Thermococcus hydrothermalis [Leveque 2000]
- 76 °C; Bacillus licheniformis [Ingle 1978]
- 76 °C (pH 8); Bacillus licheniformis [Kindle 1983]
- 80 °C; Brevibacillus brevis, Thermoactinomyces sp., Bacillus amyloliquefaciens, Bacillus sp. (in: Bacteria), Geobacillus thermodenitrificans, Aspergillus niger, Thermococcus profundus, Bacillus mojavensis, Thermococcus onnurineus, Geobacillus sp. K1C, Anoxybacillus beppuensis [Tsvetkov 1989, Obi 1984, Fitter 2001, Burhan 2003, Ezeji 2006, Toledo 2007, Prakash 2010, Hmidet 2010, Lim 2007, Sudan 2018, Homaei 2016]
- 80 °C (assay at); Geobacillus stearothermophilus, Sulfolobus acidocaldarius [Khemakhem 2009, Ellen 2009]
- 80 °C (hydrolysis of starch); Geobacillus stearothermophilus [Brumm 1988]
- 80 °C (in presence of 5 mM Ca2+); Tepidimonas fonticaldi [Allala 2019]
- 80 °C (in the presence of 10 mM Ca2+); Geobacillus sp. [Mollania 2010]
- 80 °C (recombinant extracellular enzyme Blamy-I); Bacillus licheniformis [Roy 2015]
- 85 °C; Weizmannia coagulans, Thermococcus hydrothermalis [Medda 1980, Prakash 2010]
- 85 °C (at pH 8.5); Weizmannia coagulans [Kindle 1983]
- 85 °C (optimum, assay at); Thermotoga maritima MSB8 [Damian-Almazo 2008]
- 85 °C (recombinant enzyme made from Escherichia coli); Thermotoga maritima [Santa-Maria 2009]
- 85-90 °C; Thermoanaerobacter thermohydrosulfuricus, Thermotoga maritima [Melasniemi 1987, Prakash 2010]
- 88 °C; Thermococcus litoralis [Prakash 2010]
- 90 °C; Bacillus licheniformis, Thermotoga maritima, Dictyoglomus thermophilum, Thermococcus celer, Pyrococcus sp. [Bajpai 1989, Krishnan 1983, Morgan 1981, Fitter 2001, Ballschmiter 2006, Prakash 2010, Tachibana 1996]
- 90 °C (recombinant enzyme); Pyrococcus furiosus [Yang 2004]
- 90 °C (recombinant enzyme made from Nicotiana tabacum); Thermotoga maritima [Santa-Maria 2009]
- 91 °C; Bacillus licheniformis [Medda 1980]
- 91 °C (at pH 9.0, strain CUMC305); Bacillus licheniformis [Kindle 1983]
- 95 °C; Thermus filiformis, Thermococcus fumicolans [Prakash 2010]
- 95 °C (assay at); Bacillus licheniformis [Tee 2009]
- 95 °C (assay at, recombinant protein); Pyrococcus woesei [Konsoula 2008]
- 95 °C (more than 80% of the maximum activity remains at pH 4.5 and 95°C); Thermococcus sp. [Wang 2008]
- 95-100 °C (recombinant protein); Pyrococcus woesei [Konsoula 2008]
- 95-105 °C (amylolytic activity toward starch); Sulfolobus acidocaldarius [Choi KH 2015]
- 98 °C; Thermotoga petrophila [Hameed 2017]
- 98 °C (assay at); Pyrococcus furiosus [Dong 1997]

Temperature range:
- 50% of maximum activity; Euplotes focardii [Yang 2013]
- 1 °C (more than 70% of maximum activity); uncultured organism [Vester 2015]
- 10-30 °C (over 40% activity within this range, profile overview); Pseudoalteromonas sp. 2-3 [Sanchez 2019]
- 10-40 °C (activity range); Bacillus subtilis [Arabaci 2018]
- 10-50 °C (80% of maximal activity at 10°C, 60% at 30°C, 40% at 40°C, and 20% at 50°C, inactivation at 60°C); Bifidobacterium longum [Lee 2016]
- 10-50 °C (alpha-amylase AI maintains about 50% activity over a temperature range from 10-50°C); Citrus sinensis [Mohamed 2010]
- 10-60 °C; Vibrio sp. [Najafi 2005a]
- 10-80 °C (activity range, profile overview); Helicoverpa armigera [Bhide 2015]
- 15-60 °C (muscle alpha-amylase, approx. 50% of maximal activity at 15°C, 20% of maximal activity at 60°C); Ascaris suum [Zoltowska 2001]
- 20-120 °C (activity range, profile, overview); Bacillus sp. (in: Bacteria) [Pancha 2010]
- 20-145 °C (47% relative activity at 20°C, 37% relative activity at 145°C. The natural enzyme displays a steep rise of activity while it declines sharply above 80°C); Xanthomonas campestris [Konsoula 2008]
- 20-150 °C (20% of maximal activity at 20°C, 30% at 50°C, 65% at 60°C, 75% at 80°C and 150°C, 90% at 90°C and 110-130°C, profile overview); Bacillus licheniformis [Wu 2018]
- 20-50 °C (activity range); Lactococcus lactis [Wasko 2010]
- 20-55 °C (20°C: about 70% of maximal activity, 55°C: about 70% of maximal activity); Hyphopichia burtonii [Takeuchi 2006]
- 20-60 °C (intestine alpha-amylase, approx. 18% of maximal activity at 20°C, approx. 20% of maximal activity at 60°C); Ascaris suum [Zoltowska 2001]
- 20-70 °C (20°C: 40% relative activity, 70°C: 50% relative activity, from 30 to 60°C the activity retains up to more than 70%); Haliotis discus discus [Nikapitiya 2009]
- 20-70 °C (Amy I and Amy II, 20°C: ca. 40% and ca. 50% relative activity of Amy I and Amy II, respectively, 70°C: ca. 60% and ca. 40% relative activity of Amy I and Amy II, respectively); Eisenia fetida [Ueda 2008]
- 20-70 °C (approx. 20% of maximal activity at 20°C, approx. 40% of maximal activity at 65°C); Tulipa gesneriana [Ranwala 2000]
- 20-80 °C; Bacillus sp. (in: Bacteria) [Hagihara 2001]
- 20-80 °C (activity range, profile overview); Trichoderma pseudokoningii [Abdulaal 2018]
- 20-80 °C (activity range, profile overview, 30.2% of maximal activity at assay temperature 35°C); Alphitobius diaperinus [Cruz 2018]
- 20-90 °C (over 60% of maximal activity within this range); Aspergillus flavus [Karim 2018]
- 23-50 °C (23°C: about 50% of maximal activity, 50°C: about 30% of maximal activity); Bacillus subtilis [Takasaki 1985]
- 25-100 °C (approx. 20% of maximal activity at 25°C, approx. 90% of maximal activity at 90°C); Bacillus licheniformis [Fitter 2001]
- 25-50 °C (25°C, about 50% of maximal activity, 50°C: about 85% of maximal activity); Ruminobacter amylophilus [McWethy 1977]
- 25-50 °C (activity in this range depends on the buffer system used, overview); Meretrix lusoria [Tsao 2004]
- 25-55 °C (25°C: about 95% of maximal activity, 55°C: about 40% of maximal activity); Halomonas meridiana [Coronado 2000]
- 25-60 °C (25°C: about 45% of maximal activity, 60°C: about 45% of maximal activity); Corallococcus sp. EGB [Zhou 2018]
- 25-60 °C (25°C: about 65% of maximal activity, 60°C: about 55% of maximal activity); Haloarcula japonica [Onodera 2013]
- 25-60 °C (approx. 30% of maximal activity at 25°C, approx. 90% of maximal activity at 55°C, no activity at 65°C); Gracilibacillus dipsosauri [Deutch 2002]
- 25-70 °C (25°C: about 30% of maximal activity, 70°C: about 35% of maximal activity); Aspergillus awamori [Bhella 1985]
- 25-70 °C (over 80% of maximal activity within this range); Aspergillus oryzae [Abdullah 2015]
- 25-85 °C (activity range); Glycine max [Kumari 2010]
- 25-85 °C (approx. 60% of maximal activity at 25°C, approx. 30% of maximal activity at 85°C); Bacillus amyloliquefaciens [Fitter 2001]
- 30-100 °C (activity range, profile overview); Geobacillus sp. 4j [Jiang 2015]
- 30-40 °C (high activity); Penicillium chrysogenum [Balkan 2005]
- 30-45 °C (83% of maximal activity at 30°C and at 45°C); Bacteria [Sugita 1997]
- 30-50 °C (30°C: about 40% of maximal activity, 50°C: about 40% of maximal activity, substrate: soluble starch); Ruminococcus bromii [Jung 2019]
- 30-50 °C (40% of maximal activity at 30°C and 50°C, profile overview); Ruminococcus bromii [Jung 2019]
- 30-60 °C (30°C: 38% of maximal activity, 50-60: maximal activity, alpha-amylase II); Halalkalibacterium halodurans [Murakami 2007]
- 30-60 °C (30°C: 42% of maximal activity, 50-60°C: maximal activity, alpha-amylase I); Halalkalibacterium halodurans [Murakami 2007]
- 30-60 °C (activity range); Saccharomycopsis fibuligera [Hostinova 2010]
- 30-60 °C (specific activities of 32, 30, 29, and 30 U/mg at 30, 40, 50, and 60°C, respectively); Arthrobacter agilis [Kim 2017]
- 30-65 °C (30°C: about 30% of maximal activity, 65°C: about 35% of maximal activity); Clostridium butyricum [Tanaka 1987]
- 30-65 °C (30°C: about 45% of maximal activity, 65°C: about 10% of maximal activity); Niallia circulans [Takasaki 1982]
- 30-65 °C (activity range, profile overview. 55% of maximal activity at 60°C); Haloterrigena turkmenica [Santorelli 2016]
- 30-65 °C (activity range, profile, overview); Saitozyma flava [Galdino 2011]
- 30-70 °C; Carthamus tinctorius [Ben Elarbi 2009]
- 30-70 °C (30°C: about 45% of maximal activity, 70°C: about 25% of maximal activity); Calvatia gigantea [Kekos 1983]
- 30-70 °C (30°C: about 50% of maximal activity, 70°C: about 25% of maximal activity); Fusidium sp. [Ohno 1992]
- 30-70 °C (30°C: ca. 80% relative activity, 70°C: ca. 20% relative activity); Tecia solanivora [Valencia-Jimenez 2008b]
- 30-70 °C (approx. 30% of maximal activity at 30°C and 70°C, respectively); Mycothermus thermophilus [Aquino 2003a]
- 30-70 °C (approx. 60% of maximal activity at 30°C and 70°C); Lacticaseibacillus manihotivorans [Aguilar 2000]
- 30-70 °C (temperature profile); Bacillus amyloliquefaciens [Demirkan 2005]
- 30-75 °C; Bacillus sp. (in: Bacteria) [Asoodeh 2010]
- 30-75 °C (30°C: about 50% of maximal activity, 75°C: about 50% of maximal activity); Geobacillus stearothermophilus [Al-Qodah 2006]
- 30-75 °C (30°C: about 60% of maximal activity, 75°C: about 85% of maximal activity); Fusicoccum sp. [Champreda 2007]
- 30-80 °C (30°C: about 40% of maximal activity, 80°C: about 30% of maximal activity); Bacillus sp. (in: Bacteria) [Igarashi 1998]
- 30-80 °C (30°C: about 65% of maximal activity, 80°C: about 55% of maximal activity); Lipomyces starkeyi [Kelly 1985]
- 30-80 °C (activity range, profile overview); Anoxybacillus sp. AH1 [Acer 2016]
- 30-90 °C (55% of maximal activity at 30°C, 80% at 80°C, and 30% at 90°C, profile overview); Bacillus amyloliquefaciens [Du 2018]
- 30-90 °C (94% and 61% of maximal activity at 70°C and 90°C); Bacillus mojavensis [Hmidet 2010]
- 34-48 °C (34°C: about 35% of maximal activity, 48°C: about 40% of maximal activity); Bacillus licheniformis [Ul-Haq 2007]
- 35-100 °C (35°C: 64% of maximal activity, 100°C: no activity); Lysinibacillus sphaericus [Al-Qodah 2007]
- 35-55 °C (35°C: ca. 400 U/mg, 55°C: ca. 400 U/mg, temperature optimum at 45°C showing ca. 1300 U/mg protein); Streptomyces gulbargensis [Syed 2009]
- 35-70 °C (25°C: about 40% of maximal activity, 70°C: about 70% of maximal activity); Apis mellifera [Babacan 2007]
- 35-70 °C (35°C: about 35% of maximal activity, 70°C: about 75% of maximal activity); Thermomonospora vulgaris [Allam 1975]
- 37 °C (pH 7.0, 50 mM Tris-HCl buffer containing 4.3 M NaCl, 30 min, no loss of activity); Haloarcula sp. [Fukushima 2005]
- 37-100 °C (activity range); Laceyella sacchari [Shukla 2015]
- 37-75 °C; Bacillus licheniformis [Bravo Rodriguez 2006]
- 37-75 °C (37°C: about 65% of maximal activity, 75°C: about 65% of maximal activity); Moesziomyces antarcticus [De Mot 1987]
- 37-80 °C (retains above 40% activity within the range of 37-80°C, with an optimum at 65°C); Halothermothrix orenii [Tan 2008]
- 4-45 °C (purified cold-active alpha-amylase is active at 4-45°C. Optimum temperature is 15°C, 84% of maximal activity at 4°C and 25°C, 62% at 35°C, rapid drop to only 5% of maximal activity at 45°C. Temperature optimum of mutagenized alpha-amylase from the MFSZ20 strain shifts to 4°C (1022.36 units/mg), 92% of maximal activity at 25°C, 87% at 35°C, and 17% at 45°C); Microbacterium foliorum [Roohi 2018]
- 4-70 °C (about 35.7% of maximal activity at 4°C, about 50% at 10°C and 45°C, about 10% at 65°C, inactivation at 75°C); Bacillus sp. dsh19-1 [Dou 2018]
- 40-100 °C (40°C: about 50% of maximal activity, 100°C: about 60% of maximal activity); Bacillus licheniformis [Morgan 1981]
- 40-100 °C (78.6%, 80.1%, 85.3%, 85.9% 87.7% and 87.7% of maximal activity at 40°C, 50°C, 60°C, 70°C, 90°C and 100°C, respectively); Bacillus sp. (in: Bacteria) [Burhan 2003]

References:
[De Mot 1987] De Mot, R.; Verachtert, H. Purification and characterization of extracellular alpha-amylase and glucoamylase from the yeast Candida antarctica CBS 6678 (1987), Eur. J. Biochem., 164, 643-654.
[Melasniemi 1987] Melasniemi, H. Characterization of alpha-amylase and pullulanase activities of Clostridium thermohydrosulfuricum. Evidence for a novel thermostable amylase (1987), Biochem. J., 246, 193-197.
[Takasaki 1982] Takasaki, Y. Production of maltohexaose by alpha-amylase from Bacillus circulans G-6 (1982), Agric. Biol. Chem., 46, 1539-1547.
[Kelly 1985] Kelly, C.T.; Moriarty, M.E.; Fogarty, W.M. Thermostable extracellular alpha-amylase and alpha-glucosidase of Lipomyces starkeyi (1985), Appl. Microbiol. Biotechnol., 22, 352-358.
[Ohno 1992] Ohno, N.; Ijuin, T.; Song, S.; Uchiyama, S.; Shinoyama, H.; Ando, A.; Fujii, T. Purification and Properties of Amylases Extracellularly Produced by an Imperfect Fungus, Fusidium sp. BX-1 in a Glycerol Medium. (1992), Biosci. Biotechnol. Biochem., 56, 465-471.
[Tsvetkov 1989] Tsvetkov, V.T.; Emanuilova, E.I. Purification and properties of heat stable alpha-amylase from Bacillus brevis (1989), Appl. Microbiol. Biotechnol., 31, 246-248.
[Brumm 1988] Brumm, P.J.; Hebeda, R.E.; Teague, W.M. Purification and properties of a new, commercial, thermostable Bacillus stearothermophilus alpha-amylase (1988), Food Biotechnol., 2, 67-80.
[Bajpai 1989] Bajpai, P.; Bajpai, P.K. High-temperature alkaline alpha-amylase from Bacillus licheniformis TCRDC-B13 (1989), Biotechnol. Bioeng., 33, 72-78.
[Tanaka 1987] Tanaka, T.; Ishimoto, E.; Shimomura, Y.; Taniguchi, M.; Oi, S. Purification and some properties of raw starch-binding amylase of Clostridium butyricum T-7 isolated from mesophilic methane sludge (1987), Agric. Biol. Chem., 51, 399-405.
[Takasaki 1985] Takasaki, Y. An amylase producing maltotriose from Bacillus subtilis (1985), Agric. Biol. Chem., 49, 1091-1097.
[Bhella 1985] Bhella, R.S.; Altosaar, I. Purification and some properties of the extracellular alpha-amylase from Aspergillus awamori (1985), Can. J. Microbiol., 31, 149-153.
[Obi 1984] Obi, S.K.C.; Odibo, F.J.C. Some properties of a highly thermostable alpha-amylase from a Thermoactibomyces sp. (1984), Can. J. Microbiol., 30, 780-785.
[Krishnan 1983] Krishnan, T.; Chandra, A.K. Purification and characterization of alpha-amylase from Bacillus licheniformis CUMC305 (1983), Appl. Environ. Microbiol., 46, 430-437.
[Kindle 1983] Kindle, K.L. Characterization and production of thermostable alpha-amylase (1983), Appl. Biochem. Biotechnol., 8, 153-170.
[Kekos 1983] Kekos, D.; Macris, B.J. Production and characterization of amylase from Calvatia gigantea (1983), Appl. Environ. Microbiol., 45, 935-941.
[Morgan 1981] Morgan, F.J.; Priest, F.G. Characterization of a thermostable alpha-amylase from Bacillus licheniformis NCIB 6343 (1981), J. Appl. Bacteriol., 50, 107-114.
[Medda 1980] Medda, S.; Chandra, A.K. New strains of Bacillus licheniformis and Bacillus coagulans producing thermostable alpha-amylase active at alkaline pH (1980), J. Appl. Bacteriol., 48, 47-58.
[Ingle 1978] Ingle, M.B.; Erikson, R.J. Bacterial alpha-amylases (1978), Adv. Appl. Microbiol., 24, 257-278.
[McWethy 1977] McWethy, S.J.; Hartman, P.A. Purification and some properties of an extracellular alpha-amylase from Bacteroides amylophilus (1977), J. Bacteriol., 129, 1537-1544.
[Allam 1975] Allam, A.M.; Hussein, A.M.; Ragab, A.M. Amylase of the thermophilic actinomycete Thermomonospora vulgaris (1975), Z. Allg. Mikrobiol., 15, 393-398.
[Igarashi 1998] Igarashi, K.; Hatada, Y.; Hagihara, H.; Saeki, K.; Takaiwa, M.; Uemura, T.; Ara, K.; Ozaki, K.; Kawai, S.; Kobayashi, T.; Ito, S. Enzymatic properties of a novel liquefying alpha-amylase from an alkaliphilic Bacillus isolate and entire nucleotide and amino acid sequences (1998), Appl. Environ. Microbiol., 64, 3282-3289.
[Schwermann 1994] Schwermann, B.; Pfau, K.; Liliensiek, B.; Schleyer, M.; Fischer, T.; Bakker, E.P. Purification, properties and structural aspects of a thermoacidophilic alpha-amylase from Alicyclobacillus acidocaldarius ATCC 27009. Insight into acidostability of proteins (1994), Eur. J. Biochem., 226, 981-991.
[Coronado 2000] Coronado, M.J.; Vargas, C.; Hofemeister, J.; Ventosa, A.; Nieto, J.J. Production and biochemical characterization of an alpha-amylase from the moderate halophile Halomonas meridiana (2000), FEMS Microbiol. Lett., 183, 67-71.
[Sugita 1997] Sugita, H.; Kuruma, A.; Deguchi, Y. Purification and Some Properties of an ?-Amylase from an Anaerobic Bacterium Isolated from Coastal Sediment. (1997), Biosci. Biotechnol. Biochem., 61, 1757-1759.
[Zoltowska 2001] Zoltowska, K. Purification and characterization of alpha-amylases from the intestine and muscle of Ascaris suum (Nematoda) (2001), Acta Biochim. Pol., 48, 763-774.
[Khajeh 2001] Khajeh, K.; Nemat-Gorgani, M. Comparative studies on a mesophilic and a thermophilic alpha-amylase (2001), Appl. Biochem. Biotechnol., 90, 47-55.
[Hagihara 2001] Hagihara, H.; Igarashi, K.; Hayashi, Y.; Endo, K.; Ikawa-Kitayama, K.; Ozaki, K.; Kawai, S.; Ito, S. Novel alpha-amylase that is highly resistant to chelating reagents and chemical oxidants from the alkaliphilic Bacillus isolate KSM-K38 (2001), Appl. Environ. Microbiol., 67, 1744-1750.
[Aquino 2003a] Aquino, A.C.; Jorge, J.A.; Terenzi, H.F.; Polizeli, M.L. Studies on a thermostable alpha-amylase from the thermophilic fungus Scytalidium thermophilum (2003), Appl. Microbiol. Biotechnol., 61, 323-328.
[Fitter 2001] Fitter, J.; Herrmann, R.; Dencher, N.A.; Blume, A.; Hauss, T. Activity and stability of a thermostable alpha-amylase compared to its mesophilic homologue: mechanisms of thermal adaptation (2001), Biochemistry, 40, 10723-10731.
[Aguilar 2000] Aguilar, G.; Morlon-Guyot, J.; Trejo-Aguilar, B.; Guyot, J.P. Purification and characterization of an extracellular alpha-amylase produced by Lactobacillus manihotivorans LMG 18010, an amylolytic lactic acid bacterium (2000), Enzyme Microb. Technol., 27, 406-413.
[Suvd 2001] Suvd, D.; Fujimoto, Z.; Takase, K.; Matsumura, M.; Mizuno, H. Crystal structure of Bacillus stearothermophilus alpha-amylase: possible factors determining the thermostability (2001), J. Biochem., 129, 461-468.
[Deutch 2002] Deutch, C.E. Characterization of a salt-tolerant extracellular alpha-amylase from Bacillus dipsosauri (2002), Lett. Appl. Microbiol., 35, 78-84.
[Ranwala 2000] Ranwala, A.P.; Miller, W.B. Purification and characterization of an endoamylase from tulip (Tulipa gesneriana) bulbs (2000), Physiol. Plant., 109, 388-395.
[Burhan 2003] Burhan, A.; Nisa, U.; Gokhan, C.; Omer, C.; Ashabil, A.; Osman, G. Enzymatic properties of a novel thermostable, thermophilic, alkaline and chelator-resistant amylase from an alkaliphilic Bacillus sp. isolate ANT-6 (2003), Proc. Biochem., 38, 1397-1403.
[Yang 2004] Yang, S.J.; Lee, H.S.; Park, C.S.; Kim, Y.R.; Moon, T.W.; Park, K.H. Enzymatic analysis of an amylolytic enzyme from the hyperthermophilic archaeon Pyrococcus furiosus reveals its novel catalytic properties as both an alpha-amylase and a cyclodextrin-hydrolyzing enzyme (2004), Appl. Environ. Microbiol., 70, 5988-5995.
[Ballschmiter 2006] Ballschmiter, M.; Fuetterer, O.; Liebl, W. Identification and characterization of a novel intracellular alkaline alpha-amylase from the hyperthermophilic bacterium Thermotoga maritima MSB8 (2006), Appl. Environ. Microbiol., 72, 2206-2211.
[Bravo Rodriguez 2006] Bravo Rodriguez, V.; Jurado Alameda, E.; Martinez Gallegos, J.F.; Reyes Requena, A.; Garcia Lopez, A.I. Enzymatic hydrolysis of soluble starch with an alpha-amylase from Bacillus licheniformis (2006), Biotechnol. Prog., 22, 718-722.
[Najafi 2005a] Najafi, M.F.; Kembhavi, A. One step purification and characterization of an extracellular alpha-amylase from marine Vibrio sp. (2005), Enzyme Microb. Technol., 36, 535-539.
[Tsao 2004] Tsao, C.; Hsu, Y.; Chao, L.; Jiang, S. Purification and characterization of three amylases from viscera of hard clam Meretrix lusoria (2004), Fish. Sci., 70, 174-182.
[Ezeji 2006] Ezeji, T.C.; Bahl, H. Purification, characterization, and synergistic action of phytate-resistant alpha-amylase and alpha-glucosidase from Geobacillus thermodenitrificans HRO10 (2006), J. Biotechnol., 125, 27-38.
[Balkan 2005] Balkan, B.; Ertan, F. Production and properties of alpha-amylase from Penicillium chrysogenum and its application in starch hydrolysis (2005), Prep. Biochem. Biotechnol., 35, 169-178.
[Demirkan 2005] Demirkan, E.S.; Mikami, B.; Adachi, M.; Higasa, T.; Utsumi, S. alpha-Amylase from B. amyloliquefaciens: purification, characterization, raw starch degradation and expression in E. coli (2005), Process Biochem., 40, 2629-2636.
[Al-Qodah 2007] Al-Qodah, Z.; Daghstani, H.; Geopel, P.; Lafi, W. Determination of kinetic parameters of alpha-amylase producing thermophile Bacillus sphaericus (2007), Afr. J. Biotechnol., 6, 699-706.
[Ul-Haq 2007] Ul-Haq, I.; Ashraf, H.; Ali, S.; Qadeer, M.A. Kinetic characterization of extracellular alpha-amylase from a derepressed mutant of Bacillus licheniformis (2007), Appl. Biochem. Biotechnol., 141, 251-264.
[Takeuchi 2006] Takeuchi, A.; Shimizu-Ibuka, A.; Nishiyama, Y.; Mura, K.; Okada, S.; Tokue, C.; Arai, S. Purification and characterization of an alpha-amylase of Pichia burtonii isolated from the traditional starter "murcha" in Nepal (2006), Biosci. Biotechnol. Biochem., 70, 3019-3024.
[Champreda 2007] Champreda, V.; Kanokratana, P.; Sriprang, R.; Tanapongpipat, S.; Eurwilaichitr, L. Purification, biochemical characterization, and gene cloning of a new extracellular thermotolerant and glucose tolerant maltooligosaccharide-forming alpha-amylase from an endophytic ascomycete Fusicoccum sp. BCC4124 (2007), Biosci. Biotechnol. Biochem., 71, 2010-2020.
[Murakami 2007] Murakami, S.; Nishimoto, H.; Toyama, Y.; Shimamoto, E.; Takenaka, S.; Kaulpiboon, J.; Prousoontorn, M.; Limpaseni, T.; Pongsawasdi, P.; Aoki, K. Purification and characterization of two alkaline, thermotolerant alpha-amylases from Bacillus halodurans 38C-2-1 and expression of the cloned gene in Escherichia coli (2007), Biosci. Biotechnol. Biochem., 71, 2393-2401.
[Al-Qodah 2006] Al-Qodah, Z. Production and characterization of thermostable alpha-amylase by thermophilic Geobacillus stearothermophilus (2006), Biotechnol. J., 1, 850-857.
[Toledo 2007] Toledo, A.L.; Severo, J.B.; Souza, R.R.; Campos, E.S.; Santana, J.C.; Tambourgi, E.B. Purification by expanded bed adsorption and characterization of alpha-amylase FORILASE NTL from A. niger (2007), J. Chromatogr. B, 846, 51-56.
[Babacan 2007] Babacan, S.; Rand, A.G. Characterization of honey amylase (2007), J. Food Sci., 72, C050-C055.
[Konsoula 2008] Konsoula, Z.; Liakopoulou-Kyriakides, M.; Perysinakis, A.; Chira, P.; Afendra, A.; Drainas, C.; Kyriakidis, D.A. Heterologous expression of a hyperthermophilic alpha-amylase in xanthan gum producing Xanthomonas campestris cells (2008), Appl. Biochem. Biotechnol., 149, 99-108.
[Damian-Almazo 2008] Damian-Almazo, J.Y.; Moreno, A.; Lopez-Munguia, A.; Soberon, X.; Gonzalez-Munoz, F.; Saab-Rincon, G. Enhancement of the alcoholytic activity of alpha-amylase AmyA from Thermotoga maritima MSB8 (DSM 3109) by site-directed mutagenesis (2008), Appl. Environ. Microbiol., 74, 5168-5177.
[Wang 2008] Wang, S.; Lu, Z.; Lu, M.; Qin, S.; Liu, H.; Deng, X.; Lin, Q.; Chen, J. Identification of archaeon-producing hyperthermophilic alpha-amylase and characterization of the alpha-amylase (2008), Appl. Microbiol. Biotechnol., 80, 605-614.
[Khemakhem 2009] Khemakhem, B.; Ali, M.B.; Aghajari, N.; Juy, M.; Haser, R.; Bejar, S. Engineering of the alpha-amylase from Geobacillus stearothermophilus US100 for detergent incorporation (2009), Biotechnol. Bioeng., 102, 380-389.
[Tee 2009] Tee, B.L.; Kaletunc, G. Immobilization of a thermostable alpha-amylase by covalent binding to an alginate matrix increases high temperature usability (2009), Biotechnol. Prog., 25, 436-445.
[Valencia-Jimenez 2008b] Valencia-Jimenez, A.; Arboleda, J.W.; Lopez Avila, A.; Grossi-de-Sa, M.F. Digestive alpha-amylases from Tecia solanivora larvae (Lepidoptera: Gelechiidae): response to pH, temperature and plant amylase inhibitors (2008), Bull. Entomol. Res., 98, 575-579.
[Ueda 2008] Ueda, M.; Asano, T.; Nakazawa, M.; Miyatake, K.; Inouye, K. Purification and characterization of novel raw-starch-digesting and cold-adapted alpha-amylases from Eisenia foetida (2008), Comp. Biochem. Physiol. B, 150, 125-130.
[Nikapitiya 2009] Nikapitiya, C.; Oh, C.; Whang, I.; Kim, C.G.; Lee, Y.H.; Kim, S.J.; Lee, J. Molecular characterization, gene expression analysis and biochemical properties of alpha-amylase from the disk abalone, Haliotis discus discus (2009), Comp. Biochem. Physiol. B, 152, 271-281.
[Syed 2009] Syed, D.G.; Agasar, D.; Pandey, A. Production and partial purification of alpha-amylase from a novel isolate Streptomyces gulbargensis (2009), J. Ind. Microbiol. Biotechnol., 36, 189-194.
[Tan 2008] Tan, T.C.; Mijts, B.N.; Swaminathan, K.; Patel, B.K.; Divne, C. Crystal structure of the polyextremophilic alpha-amylase AmyB from Halothermothrix orenii: details of a productive enzyme-substrate complex and an N-domain with a role in binding raw starch (2008), J. Mol. Biol., 378, 852-870.
[Mohamed 2010] Mohamed, S.A.; Drees, E.A.; El-Badry, M.O.; Fahmy, A.S. Biochemical properties of alpha-amylase from peel of Citrus sinensis cv. Abosora (2010), Appl. Biochem. Biotechnol., 160, 2054-2065.
[Prakash 2010] Prakash, O.; Jaiswal, N. alpha-Amylase: an ideal representative of thermostable enzymes (2010), Appl. Biochem. Biotechnol., 160, 2401-2414.
[Hmidet 2010] Hmidet, N.; Maalej, H.; Haddar, A.; Nasri, M. A Novel alpha-amylase from Bacillus mojavensis A21: Purification and biochemical characterization (2010), Appl. Biochem. Biotechnol., 162, 1018-1030.
[Park 2010] Park, K.M.; Jun, S.Y.; Choi, K.H.; Park, K.H.; Park, C.S.; Cha, J. Characterization of an exo-acting intracellular alpha-amylase from the hyperthermophilic bacterium Thermotoga neapolitana (2010), Appl. Microbiol. Biotechnol., 86, 555-566.
[Santa-Maria 2009] Santa-Maria, M.C.; Chou, C.J.; Yencho, G.C.; Haigler, C.H.; Thompson, W.F.; Kelly, R.M.; Sosinski, B. Plant cell calcium-rich environment enhances thermostability of recombinantly produced alpha-amylase from the hyperthermophilic bacterium Thermotoga maritima (2009), Biotechnol. Bioeng., 104, 947-956.
[Ben Elarbi 2009] Ben Elarbi, M.; Khemiri, H.; Jridi, T.; Ben Hamida, J. Purification and characterization of alpha-amylase from safflower (Carthamus tinctorius L.) germinating seeds (2009), C. R. Biol., 332, 426-432.
[Mollania 2010] Mollania, N.; Khajeh, K.; Hosseinkhani, S.; Dabirmanesh, B. Purification and characterization of a thermostable phytate resistant alpha-amylase from Geobacillus sp. LH8 (2010), Int. J. Biol. Macromol., 46, 27-36.
[Asoodeh 2010] Asoodeh, A.; Chamani, J.; Lagzian, M. A novel thermostable, acidophilic alpha-amylase from a new thermophilic Bacillus sp. Ferdowsicous isolated from Ferdows hot mineral spring in Iran: Purification and biochemical characterization (2010), Int. J. Biol. Macromol., 46, 289-297.
[Galdino 2011] Galdino, A.S.; Silva, R.N.; Lottermann, M.T.; Alvares, A.C.; de Moraes, L.M.; Torres, F.A.; de Freitas, S.M.; Ulhoa, C.J. Biochemical and structural characterization of Amy1: an alpha-amylase from Cryptococcus flavus expressed in Saccharomyces cerevisiae (2011), Enzyme Res., 2011, 157294.
[Pancha 2010] Pancha, I.; Jain, D.; Shrivastav, A.; Mishra, S.K.; Shethia, B.; Mishra, S.; V P, M.; Jha, B. A thermoactive alpha-amylase from a Bacillus sp. isolated from CSMCRI salt farm (2010), Int. J. Biol. Macromol., 47, 288-291.
[Wasko 2010] Wasko, A.; Polak-Berecka, M.; Targonski, Z. A new protein of alpha-amylase activity from Lactococcus lactis (2010), J. Microbiol. Biotechnol., 20, 1307-1313.
[Kato-Noguchi 2010] Kato-Noguchi, H.; Macias, F.A.; Molinillo, J.M. Structure-activity relationship of benzoxazinones and related compounds with respect to the growth inhibition and alpha-amylase activity in cress seedlings (2010), J. Plant Physiol., 167, 1221-1225.
[Kumari 2010] Kumari, A.; Singh, V.K.; Fitter, J.; Polen, T.; Kayastha, A.M. Alpha-amylase from germinating soybean (Glycine max) seeds - purification, characterization and sequential similarity of conserved and catalytic amino acid residues (2010), Phytochemistry, 71, 1657-1666.
[Hostinova 2010] Hostinova, E.; Janecek, S.; Gasperik, J. Gene sequence, bioinformatics and enzymatic characterization of alpha-amylase from Saccharomycopsis fibuligera KZ (2010), Protein J., 29, 355-364.
[Dong 1997] Dong, G.; Vieille, C.; Savchenko, A.; Zeikus, J. Cloning, sequencing, and expression of the gene encoding extracellular alpha-amylase from Pyrococcus furiosus and biochemical characterization of the recombinant enzyme (1997), Appl. Environ. Microbiol., 63, 3569-3576.
[Tachibana 1996] Tachibana, Y.; Mendez Leclerre, M.; Fujiwara, S.; Takagi, M.; Imanaka, T. Cloning and expression of the alpha-amylase gene from the hyperthermophilic archaeon Pyrococcus sp. KOD 1, and characterization of the enzyme (1996), J. Ferment. Bioeng., 82, 224-232.
[Ellen 2009] Ellen, A.F.; Albers, S.V.; Driessen, A.J. Comparative study of the extracellular proteome of Sulfolobus species reveals limited secretion. (2009), Extremophiles, 14, 87-98.
[Leveque 2000] Leveque, E.; Haye, B.; Belarbi, A. Cloning and expression of an alpha-amylase encoding gene from the hyperthermophilic archaebacterium Thermococcus hydrothermalis and biochemical characterisation of the recombinant enzyme (2000), FEMS Microbiol. Lett., 186, 67-71.
[Lim 2007] Lim, J.K.; Lee, H.S.; Kim, Y.J.; Bae, S.S.; Jeon, J.H.; Kang, S.G.; Lee, J.H. Critical factors to high thermostability of an alpha-amylase from hyperthermophilic archaeon Thermococcus onnurineus NA1 (2007), J. Microbiol. Biotechnol., 17, 1242-1248.
[Onodera 2013] Onodera, M.; Yatsunami, R.; Tsukimura, W.; Fukui, T.; Nakasone, K.; Takashina, T.; Nakamura, S. Gene analysis, expression, and characterization of an intracellular alpha-amylase from the extremely halophilic archaeon Haloarcula japonica (2013), Biosci. Biotechnol. Biochem., 77, 281-288.
[Fukushima 2005] Fukushima, T.; Mizuki, T.; Echigo, A.; Inoue, A.; Usami, R. Organic solvent tolerance of halophilic alpha-amylase from a Haloarchaeon, Haloarcula sp. strain S-1 (2005), Extremophiles, 9, 85-89.
[Vester 2015] Vester, J.; Glaring, M.; Stougaard, P. An exceptionally cold-adapted alpha-amylase from a metagenomic library of a cold and alkaline environment (2015), Appl. Microbiol. Biotechnol., 99, 717-727.
[Yang 2013] Yang, G.; Yang, G.; Aprile, L.; Turturo, V.; Pucciarelli, S.; Pucciarelli, S.; Miceli, C. Characterization and comparative analysis of psychrophilic and mesophilic alpha-amylases from Euplotes species: a contribution to the understanding of enzyme thermal adaptation (2013), Biochem. Biophys. Res. Commun., 438, 715-720.
[Cipolla 2012] Cipolla, A.; Delbrassine, F.; Da Lage, J.L.; Feller, G. Temperature adaptations in psychrophilic, mesophilic and thermophilic chloride-dependent alpha-amylases (2012), Biochimie, 94, 1943-1950.
[Choi KH 2015] Choi KH, Cha J. Membrane-bound amylopullulanase is essential for starch metabolism of Sulfolobus acidocaldarius DSM639 (2015), Extremophiles, 19, 909-920.
[Hameed 2017] Hameed, U.; Price, I.; Ikram-Ul-Ha, I.; Ke, A.; Wilson, D.; Mirza, O. Functional characterization and crystal structure of thermostable amylase from Thermotoga petrophila, reveals high thermostability and an unusual form of dimerization (2017), Biochim. Biophys. Acta, 1865, 1237-1245 .
[Karim 2018] Karim, K.M.R.; Husaini, A.; Sing, N.N.; Sinang, F.M.; Roslan, H.A.; Hussain, H. Purification of an alpha amylase from Aspergillus flavus NSH9 and molecular characterization of its nucleotide gene sequence (2018), 3 Biotech, 8, 204 .
[Kim 2017] Kim, S.M.; Park, H.; Choi, J.I. Cloning and characterization of cold-adapted alpha-amylase from antarctic Arthrobacter agilis (2017), Appl. Biochem. Biotechnol., 181, 1048-1059 .
[Zhou 2018] Zhou, J.; Li, Z.; Zhang, H.; Wu, J.; Ye, X.; Dong, W.; Jiang, M.; Huang, Y.; Cui, Z. Novel maltogenic amylase CoMA from Corallococcus sp. strain EGB catalyzes the conversion of maltooligosaccharides and soluble starch to maltose (2018), Appl. Environ. Microbiol., 84, e00152-18 .
[Bhide 2015] Bhide, A.J.; Channale, S.M.; Patil, S.S.; Gupta, V.S.; Ramasamy, S.; Giri, A.P. Biochemical, structural and functional diversity between two digestive alpha-amylases from Helicoverpa armigera (2015), Biochim. Biophys. Acta, 1850, 1719-1728 .
[Abdulaal 2018] Abdulaal, W.H. Purification and characterization of alpha-amylase from Trichoderma pseudokoningii (2018), BMC Biochem., 19, 4 .
[Dou 2018] Dou, S.; Chi, N.; Zhou, X.; Zhang, Q.; Pang, F.; Xiu, Z. Molecular cloning, expression, and biochemical characterization of a novel cold-active alpha-amylase from Bacillus sp. dsh19-1 (2018), Extremophiles, 22, 739-749 .
[Acer 2016] Acer, O.e.; Bekler, F.M.; Pirinccioglu, H.; Gueven, R.G.; Gueven, K. Purification and characterization of thermostable and detergent-stable alpha-amylase from Anoxybacillus sp. AH1 (2016), Food Technol. Biotechnol., 54, 70-77 .
[Wu 2018] Wu, X.; Wang, Y.; Tong, B.; Chen, X.; Chen, J. Purification and biochemical characterization of a thermostable and acid-stable alpha-amylase from Bacillus licheniformis B4-423 (2018), Int. J. Biol. Macromol., 109, 329-337 .
[Du 2018] Du, R.; Song, Q.; Zhang, Q.; Zhao, F.; Kim, R.C.; Zhou, Z.; Han, Y. Purification and characterization of novel thermostable and Ca-independent alpha-amylase produced by Bacillus amyloliquefaciens BH072 (2018), Int. J. Biol. Macromol., 115, 1151-1156 .
[Sudan 2018] Sudan, S.K.; Kumar, N.; Kaur, I.; Sahni, G. Production, purification and characterization of raw starch hydrolyzing thermostable acidic alpha-amylase from hot springs, India (2018), Int. J. Biol. Macromol., 117, 831-839 .
[Jung 2019] Jung, J.H.; An, Y.K.; Son, S.Y.; Jeong, S.Y.; Seo, D.H.; Kim, M.K.; Park, C.S. Characterization of a novel extracellular alpha-amylase from Ruminococcus bromii ATCC 27255 with neopullulanase-like activity (2019), Int. J. Biol. Macromol., 130, 605-614 .
[Allala 2019] Allala, F.; Bouacem, K.; Boucherba, N.; Azzouz, Z.; Mechri, S.; Sahnoun, M.; Benallaoua, S.; Hacene, H.; Jaouadi, B.; Bouanane-Darenfed, A. Purification, biochemical, and molecular characterization of a novel extracellular thermostable and alkaline alpha-amylase from Tepidimonas fonticaldi strain HB23 (2019), Int. J. Biol. Macromol., 132, 558-574 .
[Homaei 2016] Homaei, A.; Ghanbarzadeh, M.; Monsef, F. Biochemical features and kinetic properties of alpha-amylases from marine organisms (2016), Int. J. Biol. Macromol., 83, 306-314 .
[Santorelli 2016] Santorelli, M.; Maurelli, L.; Pocsfalvi, G.; Fiume, I.; Squillaci, G.; La Cara, F.; Del Monaco, G.; Morana, A. Isolation and characterisation of a novel alpha-amylase from the extreme haloarchaeon Haloterrigena turkmenica (2016), Int. J. Biol. Macromol., 92, 174-184 .
[Lee 2016] Lee, H.W.; Jeon, H.Y.; Choi, H.J.; Kim, N.R.; Choung, W.J.; Koo, Y.S.; Ko, D.S.; You, S.; Shim, J.H. Characterization and application of BiLA, a psychrophilic alpha-amylase from Bifidobacterium longum (2016), J. Agric. Food Chem., 64, 2709-2718 .
[Roy 2015] Roy, J.K.; Manhar, A.K.; Nath, D.; Mandal, M.; Mukherjee, A.K. Cloning and extracellular expression of a raw starch digesting alpha-amylase (Blamy-I) and its application in bioethanol production from a non-conventional source of starch (2015), J. Basic Microbiol., 55, 1287-1298 .
[Roohi 2018] Roohi, A.; Kuddus, M. Strain improvement studies on Microbacterium foliorum GA2 for production of alpha-amylase in solid state fermentation Biochemical characteristics and wash performance analysis at low temperatures (2018), J. Gen. Appl. Microbiol., 63, 347-354 .
[Yang 2016] Yang, J.; Li, L.; Xiao, Y.; Li, J.; Long, L.; Wang, F.; Zhang, S. Identification and thermoadaptation engineering of thermostability conferring residue of deep sea bacterial alpha-amylase AMY121 (2016), J. Mol. Catal. B, 126, 56-63 .
[Abdullah 2015] Abdullah, R.; Ikram-Ul-Ha, I. Purification and characterisation of alpha-amylase produced by mutant strain of Aspergillus oryzae EMS-18 (2015), Nat. Prod. Res., 29, 710-716 .
[Cruz 2018] Cruz, W.O.; Sinhori, G.G.C.; de Lima, C.A.R.; Pontes, E.G. Biochemical properties of alpha-amylase from midgut of Alphitobius diaperinus (Panzer) (Coleoptera Tenebrionidae) larvae (2018), Neotrop. Entomol., 47, 698-708 .
[Arabaci 2018] Arabaci, N.; Arikan, B. Isolation and characterization of a cold-active, alkaline, detergent stable alpha-amylase from a novel bacterium Bacillus subtilis N8 (2018), Prep. Biochem. Biotechnol., 48, 419-426 .
[Shukla 2015] Shukla, R.; Singh, S. Characteristics and thermodynamics of alpha-amylase from thermophilic actinobacterium, Laceyella sacchari TSI-2 (2015), Process Biochem., 50, 2128-2136 .
[Jiang 2015] Jiang, T.; Cai, M.; Huang, M.; He, H.; Lu, J.; Zhou, X.; Zhang, Y. Characterization of a thermostable raw-starch hydrolyzing alpha-amylase from deep-sea thermophile Geobacillus sp. (2015), Protein Expr. Purif., 114, 15-22 .
[Sanchez 2019] Sanchez, A.C.; Ravanal, M.C.; Andrews, B.A.; Asenjo, J.A. Heterologous expression and biochemical characterization of a novel cold-active alpha-amylase from the Antarctic bacteria Pseudoalteromonas sp. 2-3 (2019), Protein Expr. Purif., 155, 78-85 .